Organism: Homo sapiens
Source: CancerGeneCensus, chr band

Members (4):
1. CCND3, HSP90AB1, NFKBIE, TFEB

Category: 6p21.1